Receptor: Kcnn2
Organism: Mus musculus
Protein name: Small conductance calcium-activated potassium channel protein 2

Ligands in cell-cell communication lists:
1. Calcium: listed by MEBOCOST; metabolite channel